MNXR193874: reaction in the MetaNetX namespace

Reaction: dimethylmonothioarsinic acid (MNXM1132858) + H2O (WATER) = hydrogen sulfide (MNXM1366460) + 2 H(+) (MNXM1) + dimethylarsinate (MNXM3979)
Mass and charge balanced.
Compounds:
- dimethylmonothioarsinic acid (MNXM1132858; metacycM:CPD-24325), C2H7AsOS, charge 0, SMILES C[As](C)(O)=S
- H2O (WATER; mnx:WATER), H2O, charge 0, SMILES [H]O[H]
- hydrogen sulfide (MNXM1366460; chebi:29919), HS, charge -1, SMILES [H][S-]
- H(+) (MNXM1; mnx:PROTON), H, charge 1, SMILES [H+]
- dimethylarsinate (MNXM3979; chebi:16223), C2H6AsO2, charge -1, SMILES C[As](C)(=O)[O-]

The same reaction in each source database:
- MetaCyc RXN-22391: dimethylmonothioarsinic acid + H2O => dimethylarsinic acid + hydrogen sulfide
